Organism: Homo sapiens
Source: PhosphoSitePlus regulatory sites

Modified sites with a known effect (9):
- K26 trimethylation: PVKKKARkSAGAAKR | process: cell cycle regulation | PMID 24873882
- K26 dimethylation: PVKKKARkSAGAAKR | function: molecular association, regulation | protein binding: L3MBTL iso4 (induced); CBX3 (induced) | PMID 19144645
- K26 acetylation: PVKKKARkSAGAAKR | process: cell cycle regulation | PMID 24873882
- K26 methylation: PVKKKARkSAGAAKR | function: molecular association, regulation | protein binding: HP1 alpha (induced); CBX3 (induced); CBX1 (induced) | PMID 16127177
- S27 phosphorylation: VKKKARKsAGAAKRK | function: molecular association, regulation | protein binding: CBX1 (disrupted); CBX3 (disrupted); HP1 alpha (disrupted) | note: disrupts K26-methyl induced binding to HP1 | PMID 16127177
- K34 acetylation: SAGAAKRkASGPPVS | function: molecular association, regulation | process: chromatin organization, altered; transcription, induced | protein binding: TAF1 (induced) | PMID 22465951
- S36 phosphorylation: GAAKRKAsGPPVSEL | process: cell cycle regulation | other binding: DNA (disrupted) | note: contributes to mitotic progression; dissociates from mitotic chromatin | PMID 21852232
- T146 phosphorylation: KKATGAAtPKKSAKK | process: cell cycle regulation; cell growth, altered | PMID 24601643; 24873882
- S187 phosphorylation: KPKKAPKsPAKAKAV | function: molecular association, regulation | process: transcription, induced | protein binding: POLR2A (induced) | other binding: DNA (induced) | PMID 33238524

Protein: H1-4 (H1.4 linker histone, cluster member)
Protein type: DNA-binding
UniProt: P10412
